EC 2.7.11.14: rhodopsin kinase (BRENDA) (part 2 of 4)
KM in Bos taurus: 0.008 mM for ATP (pH 7.4, 37°C) [Shichi 1978, Shichi 1983]; 0.4 mM for GTP (pH 7.4, 37°C) [Shichi 1978, Shichi 1983]; 0.0016-0.002 mM for ATP (pH 7.5, 25°C, at 1 mM Mg2+) [Palczewski 1988a]; 0.004-0.0044 mM for rhodopsin (pH 7.5, 25°C, freshly bleached) [Palczewski 1988a]; 0.0052 mM for ATP (pH 7.5, 25°C, at 10 mM Mg2+) [Palczewski 1988a]; 1 mM for GTP (pH 7.5, 25°C, at 2 mM Mg2+) [Palczewski 1988a]; Km values for truncated forms of rhodopsin [Palczewski 1991]; 0.004-0.0044 mM for rhodopsin (pH 7.5, 30°C) [Palczewski 1991]; 7.1 mM for DDEASTTVSKTETSQVARRR (pH 7.5, 30°C, peptide C) [Palczewski 1991]; kinetic parameters for various synthetic peptide substrates [Adamus 1993, Palczewski 1988b]; kinetic study of multiple phosphorylation of rhodopsin [Adamus 1993]; 0.003 mM for ATP (pH 7.5, 25°C) [Palczewski 1988b]; 0.003 mM for rhodopsin (pH 7.5, 25°C) [Palczewski 1988b]; 0.0016-0.002 mM for ATP (pH 7.5, 30°C, cosubstrate rhodopsin, membrane-bound) [Palczewski 1990]; 0.027 mM for ATPgammaS (pH 7.5, 30°C) [Palczewski 1990]; kinetic study of autophosphorylation, Km values for synthetic peptide substrates: 5 mM or greater, pH 7.4 [Kelleher 1990]; 0.00062 mM for rhodopsin (pH 7.4, fully phosphorylated enzyme) [Kelleher 1990]; 0.00064 mM for rhodopsin (pH 7.4, minimally phosphorylated enzyme) [Kelleher 1990]; 6 mM for rhodopsin (farnesylated GRK1) [Zhao 1999]; 9 mM for rhodopsin (C588S mutant GRK1) [Zhao 1999]; 30 mM for rhodopsin (geranylgeranylated GRK1) [Zhao 1999]; 0.002-0.004 mM for rhodopsin (pH 7.5, 30°C, wild-type RK and mutants) [Palczewski 1995]; 0.005 mM for ATP (pH 7.5, 30°C, S488D mutant) [Palczewski 1995]; 0.007 mM for ATP (pH 7.5, 30°C, wild-type RK) [Palczewski 1995]; 0.012-0.015 mM for ATP (pH 7.5, 30°C, K491A or T489A mutant) [Palczewski 1995]; 0.025 mM for ATP (pH 7.5, 30°C, S488D/T489D double mutant) [Palczewski 1995]; 0.14 mM for ATP (pH 7.5, 30°C, S488A/T489A double mutant) [Palczewski 1995]; 0.166 mM for ATP (pH 7.5, 30°C, S488A mutant) [Palczewski 1995]; steady-state kinetics [Singh 2008]; 0.0015 mM for rhodopsin (pH 7.5, 30°C, mutant T8A) [Singh 2008]; 0.0021 mM for rhodopsin (pH 7.5, 30°C, wild-type enzyme) [Singh 2008]; 0.0031 mM for rhodopsin (pH 7.5, 30°C, mutant D164A/L166K) [Singh 2008]; 0.0038 mM for rhodopsin (pH 7.5, 30°C, mutant D164A) [Singh 2008]; 0.0048 mM for rhodopsin (pH 7.5, 30°C, mutant T8E) [Singh 2008]; 0.0051 mM for rhodopsin (pH 7.5, 30°C, mutant S5A) [Singh 2008]; 0.0067 mM for rhodopsin (pH 7.5, 30°C, mutant L166K) [Singh 2008]
kcat in Bos taurus: ATP: 2.2 mol of phosphate bound/min, GTP: 0.12 mol of phosphate bound/min [Shichi 1978]
Specific activity in Bos taurus: 0.555 µmol/min/mg (pH 7.5) [Palczewski 1992]; 0.017 µmol/min/mg (pH 7.4, 37°C) [Weller 1975]; 0.026-0.033 µmol/min/mg [Shichi 1978]; 0.026-0.033 µmol/min/mg (pH 7.4, 37°C) [Shichi 1983]; 0.028 µmol/min/mg (pH 7.4, 37°C) [Shichi 1983]; 0.013 µmol/min/mg [Benovic 1986]; 0.96 µmol/min/mg (pH 7.5, 25°C) [Palczewski 1988a]; 0.062 µmol/min/mg (pH 7.5, 23°C) [Sitaramayya 1986]; 0.5-0.85 µmol/min/mg (pH 7.5, 30°C) [Palczewski 1990]; 0.01 µmol/min/mg (pH 7.4) [Kelleher 1990]; 0.5-0.85 µmol/min/mg [Onorato 1991]; 1.2 µmol/min/mg (recombinant RK expressed in SF9 cells) [Chen 2000]; 0.18-0.55 µmol/min/mg (32°C) [Dean 1996]; 0.1-0.7 µmol/min/mg [Sokal 2001]; 0.04 µmol/min/mg (pH 7.4, 30°C, recombinant RK expressed in COS-1 cells, purified in absence or presence of ATP) [Bruel 2000]; 0.097 µmol/min/mg (pH 7.5, 30°C) [Cha 1997]
Localisation in Bos taurus: membrane (rod membranes) [Lorenz 1991, Palczewski 1992, Shichi 1978, Shichi 1983, Palczewski 1991, Kelleher 1990, Dean 1996]; membrane (membrane-bound) [Shichi 1978, Shichi 1983, Sitaramayya 1986, Zhao 1999, Palczewski 1995, Maeda 2003]; membrane (phosphorylation occurs preferentially in newly formed discs) [Shichi 1978]; membrane (located on the external surface of the disc membrane, the affinity of membrane for the enzyme increases upon photobleaching of rhodopsin) [Shichi 1983]; soluble (behaves as a soluble protein) [Palczewski 1988a]; membrane (rod disc membranes) [Sitaramayya 1986]; cytosol (cytosolic protein) [Onorato 1991]; membrane (binds to photobleached rod outer segment membranes) [Onorato 1991]; soluble (soluble active kinase) [Dean 1996]; membrane [Komolov 2005]; photoreceptor outer segment [Komolov 2005]; photoreceptor outer segment membrane [Senin 2004]; membrane (Ca2+-bound enzyme) [Higgins 2006]; soluble (Ca2+-free enzyme) [Higgins 2006]
Source tissue in Bos taurus: eye (retina) [Lorenz 1991, Palczewski 1992, Weller 1975, Shichi 1978, Shichi 1983, Benovic 1986, Palczewski 1988a, Palczewski 1991, Adamus 1993, Sitaramayya 1986, Palczewski 1988b, Lee 1982, Palczewski 1990, Kelleher 1990, Onorato 1991, Chen 2000, Dean 1996, Senin 2002, Sokal 2001, Zhao 1999, Bruel 2000, Cha 1997, Chen 1995, Shi 1998, Maeda 2003]; pineal gland (contains RK mRNA) [Lorenz 1991]; retina (rod cell outer segment) [Lorenz 1991, Palczewski 1992, Weller 1975, Shichi 1978, Shichi 1983, Benovic 1986, Palczewski 1988a, Palczewski 1991, Sitaramayya 1986, Palczewski 1988b, Lee 1982, Kelleher 1990, Onorato 1991, Chen 2000, Dean 1996, Senin 2002, Sokal 2001, Bruel 2000, Cha 1997, Chen 1995, Shi 1998]; eye (dark-adapted) [Weller 1975, Shichi 1978, Shichi 1983, Sitaramayya 1986, Lee 1982, Kelleher 1990]; retina (from dark-adapted eyes) [Weller 1975, Shichi 1978, Shichi 1983, Sitaramayya 1986, Lee 1982, Kelleher 1990]; retina [Adamus 1993, Palczewski 1990, Zhao 1999, Maeda 2003, Komolov 2005, Higgins 2006, Ames 2006, Araujo 2014]; pineal gland [Sokal 2001, Zhao 1999, Maeda 2003]; retinal rod (outer segment) [Komolov 2005]; photoreceptor [Senin 2004]; eye [Higgins 2006, Jones Brunette 2016]; retinal rod [Ames 2006]
Post-translational modification in Bos taurus: the primary structure of enzyme suggests several posttranslational modifications, e.g. myristoylation, phosphorylation, isoprenylation sites [Lorenz 1991]; phosphoprotein (enzyme is autophosphorylated) [Lorenz 1991, Dean 1996, Bruel 2000, Cha 1997, Chen 1995, Satpaev 1998]; putative posttranslational modification sites: C-terminal isoprenylation, N-terminal myristoylation [Palczewski 1992]; phosphoprotein (autophosphorylation sites of RK, major sites are Ser-488 and Thr-489, minor site is Ser-21) [Palczewski 1992, Maeda 2003]; phosphoprotein (autophosphorylation may lower the affinity of RK for photoactivated rhodopsin via repulsion between phosphorylated sites on photoactivated rhodopsin and RK) [Palczewski 1992]; phosphoprotein (enzyme itself is phosphorylated by ATP) [Shichi 1983]; phosphoprotein (enzyme is autophosphorylated in the absence of rhodopsin) [Sitaramayya 1986, Lee 1982, Kelleher 1990]; phosphoprotein (autophosphorylation of serine residues, uneffected by the presence of bleached rhodopsin, results in a transition of the molecular mass to 64 kDa, not a major regulatory mechanism for control of kinase activity) [Kelleher 1990]; RK is present predominantly in a nonphosphorylated form [Dean 1996]; phosphoprotein (incubation of purified RK with ATP leads to its autophosphorylation, resulting in the modification of 3 serine residues in positions 21, 488 and 489, the presence of phosphoryl groups may play a regulatory role) [Senin 2002]; side-chain modification [Senin 2002]; phosphoprotein (autophosphorylation of RK causes a lower affinity of enzyme for photolyzed rhodopsin allowing dissociation) [Sokal 2001]; side-chain modification (native enzyme is farnesylated in vitro and in vivo) [Zhao 1999, Maeda 2003]; phosphoprotein (recombinant RK expressed in COS-1 cells is mainly diphosphorylated) [Bruel 2000]; side-chain modification (enzyme is isoprenylated, recombinant RK expressed in COS-1 cells is mainly farnesylated) [Bruel 2000]; phosphoprotein (native RK: mixture of mono- and diphosphorylated forms, two main fractions of purified recombinant RK expressed in Sf21 cells differ in their phosphorylation state: one is monophosphorylated, the other is diphosphorylated) [Cha 1997]; side-chain modification (native RK is isoprenylated, purified recombinant RK expressed in Sf21 cells: isoprenyl groups consist of mixtures of C5, C10, C15 and C20 isoprenyl moieties, no specific isoprenylation) [Cha 1997]; side-chain modification (purified retinal RK is farnesylated) [Chen 1995]
Post-translational modification in Bos taurus: phosphoprotein (major autophosphorylation sites: Ser-488, Thr-489, the autophosphorylation region of RK is involved in binding of ATP to the catalytic site, it may regulate selectivity of the site of phosphorylation and may influence the rate of RK dissociation from phosphorylated photolyzed rhodopsin, mechanism of RK regulation by autophosphorylation) [Palczewski 1995]; lipoprotein (the enzyme is myristoylated in a Ca2+-dependent manner) [Higgins 2006]; phosphoprotein (the enzyme performs autophosphorylation in a light-dependent manner) [Higgins 2006]
Variants in Bos taurus: S488A (autophosphorylation site mutant with increased activity for the phosphorylation of rhodopsin in the dark) [Senin 2002, Palczewski 1995]; S489A (autophosphorylation site mutant with increased activity for the phosphorylation of rhodopsin in the dark) [Senin 2002]; C588S (unprenylated mutant) [Zhao 1999]; K491A (mutant is unable to phosphorylate acidic peptides, residue participates in substrate binding) [Palczewski 1995]; mutations at the autophosphorylation region affect the Km for ATP and change the initial site of phosphorylation on photolyzed rhodopsin, influence of mutations on the affinity for heparin-Sepharose [Palczewski 1995]; S488A (S488A/T489A double mutant with almost eliminated autophosphorylation and increased ability to phosphorylate rhodopsin in the dark) [Palczewski 1995]; S488A (autophosphorylation site mutant with 50% reduced autophosphorylation) [Palczewski 1995]; S488D (autophosphorylation site mutant with 50% reduced autophosphorylation and increased ability to phosphorylate rhodopsin in the dark) [Palczewski 1995]; S488D (S488D/T489D double mutant with almost eliminated autophosphorylation) [Palczewski 1995]; T489A (S488A/T489A double mutant with almost eliminated autophosphorylation and increased ability to phosphorylate rhodopsin in the dark) [Palczewski 1995]; T489A (autophosphorylation site mutant with 50% reduced autophosphorylation) [Palczewski 1995]; T489D (autophosphorylation site mutant with 50% reduced autophosphorylation) [Palczewski 1995]; T489D (S488D/T489D double mutant with almost eliminated autophosphorylation) [Palczewski 1995]; A11R (site-directed mutagenesis, the mutation of the residues leads to alterd binding of recoverin to the N-terminal fragment compared to the wild-type enzyme, kinetics constant, overview) [Higgins 2006]; D2A (site-directed mutagenesis, the mutation of the residues leads to alterd binding of recoverin to the N-terminal fragment compared to the wild-type enzyme, kinetics constant, overview) [Higgins 2006]; E7A (site-directed mutagenesis, the mutation of the residues leads to alterd binding of recoverin to the N-terminal fragment compared to the wild-type enzyme, kinetics constant, overview) [Higgins 2006]; F15A (site-directed mutagenesis, the mutation of the residues leads to alterd binding of recoverin to the N-terminal fragment compared to the wild-type enzyme, kinetics constant, overview) [Higgins 2006]; F3A (site-directed mutagenesis, the mutation of the residues leads to alterd binding of recoverin to the N-terminal fragment compared to the wild-type enzyme, kinetics constant, overview) [Higgins 2006]
Variants in Bos taurus: G4A (site-directed mutagenesis, the mutation of the residues leads to alterd binding of recoverin to the N-terminal fragment compared to the wild-type enzyme, kinetics constant, overview) [Higgins 2006]; L6A (site-directed mutagenesis, the mutation of the residues leads to alterd binding of recoverin to the N-terminal fragment compared to the wild-type enzyme, kinetics constant, overview) [Higgins 2006]; a kinase mutant lacking the N-terminal recoverin binding site is unable to phosphorylate light-activated rhodopsin [Higgins 2006]; N12A (site-directed mutagenesis, the mutation of the residues leads to alterd binding of recoverin to the N-terminal fragment compared to the wild-type enzyme, kinetics constant, overview) [Higgins 2006]; S13A (site-directed mutagenesis, the mutation of the residues leads to alterd binding of recoverin to the N-terminal fragment compared to the wild-type enzyme, kinetics constant, overview) [Higgins 2006]; S5A (site-directed mutagenesis, the mutation of the residues leads to alterd binding of recoverin to the N-terminal fragment compared to the wild-type enzyme, kinetics constant, overview) [Higgins 2006]; T8A (site-directed mutagenesis, the mutation of the residues leads to alterd binding of recoverin to the N-terminal fragment compared to the wild-type enzyme, kinetics constant, overview) [Higgins 2006]; V10A (site-directed mutagenesis, the mutation of the residues leads to alterd binding of recoverin to the N-terminal fragment compared to the wild-type enzyme, kinetics constant, overview) [Higgins 2006]; V9A (site-directed mutagenesis, the mutation of the residues leads to alterd binding of recoverin to the N-terminal fragment compared to the wild-type enzyme, kinetics constant, overview) [Higgins 2006]; D164A (site-directed mutagenesis, a dimer interface mutant showing only slightly altered kinetics compared to the wild-type enzyme) [Singh 2008]; D164A/L166K (site-directed mutagenesis, a dimer interface mutant showing reduced activity compared to the wild-type enzyme) [Singh 2008]; D164A/W531A (site-directed mutagenesis, inactive mutant) [Singh 2008]; L166K (site-directed mutagenesis, a dimer interface mutant showing reduced activity compared to the wild-type enzyme) [Singh 2008]; L166K/W531A (site-directed mutagenesis, inactive mutant) [Singh 2008]; S5A (site-directed mutagenesis, an N-terminal mutant showing reduced activity compared to the wild-type enzyme) [Singh 2008]; S5D (site-directed mutagenesis, inactive mutant) [Singh 2008]
Variants in Bos taurus: T8A (site-directed mutagenesis, an N-terminal mutant showing reduced activity compared to the wild-type enzyme) [Singh 2008]; T8D (site-directed mutagenesis, inactive mutant) [Singh 2008]; T8E (site-directed mutagenesis, an N-terminal mutant showing reduced activity compared to the wild-type enzyme) [Singh 2008]; W531A (site-directed mutagenesis, inactive mutant) [Singh 2008]; L116K (L166K mutation disrupts dimer interface. The structure of GRK1-L166K is determined in complex with Mg2+-ATP to 2.5 A resolution. GRK1-L166K crystallizes in a novel space group as a monomer and exhibits little overall conformational difference from wild-type GRK1) [Tesmer 2012]; DELTA20-535 (deletion of 19 N-terminal amino acids results in increased flexibility in the active site and interdomain contacts of this enzyme: peptides that directly interact with ATP are not as highly stabilized by adding Mg2+-ATP, and dynamics are greater in the interface between the large lobe of the kinase domain and the regulator of the G protein signaling homology domain compared to wild-type) [Orban 2012]; DELTA1-102 (deletion fragment containing the first 102 amino acids interacts with calmodulin) [Grigoriev 2012]; DELTA1-25 (recoverin interacts with the rhodopsin fragment containing the first 25 amino acids of the enzyme. Calmodulin does not interact with this fragment) [Grigoriev 2012]; DELTA102-183 (deletion fragment containing only amino acids 102-183 shows a very high interaction with calmodulin) [Grigoriev 2012]
Subunits in Bos taurus: x * 62900, calculated from the amino acid sequence [Lorenz 1991]; x * 66000, autophosphorylated RK, SDS-PAGE [Palczewski 1992, Chen 1995]; x * 65000, dephosphorylated RK, SDS-PAGE [Palczewski 1992]; monomer (1 * 50000, SDS-PAGE) [Shichi 1978]; monomer (1 * 70000, SDS-PAGE) [Palczewski 1988a]; monomer (1 * 65000, SDS-PAGE) [Sitaramayya 1986]; monomer (1 * 68000, SDS-PAGE) [Lee 1982]; monomer (1 * 62000, SDS-PAGE) [Kelleher 1990]; monomer (1 * 62000, unphosphorylated kinase, SDS-PAGE) [Kelleher 1990]; monomer (1 * 64000, autophosphorylated kinase, SDS-PAGE) [Kelleher 1990]; x * 65000, SDS-PAGE [Dean 1996]; x * 62000, SDS-PAGE [Cha 1997]; x * 64000, SDS-PAGE [Chen 1995]; x * 66000 [Satpaev 1998]; monomer [Higgins 2006]; NMR structure determination and analysis of the ternary complex RK25-Ca2+-recoverin [Ames 2006]; domain structure analysis, mass spectrometric analysis, overview [Singh 2008]; dimer (wild-type, crystal structure) [Tesmer 2012]; monomer (mutant L166K, crystal structure) [Tesmer 2012]
Molecular weight in Bos taurus: amino acid sequence shows high degree of homology to beta-adrenergic receptor kinase primary structure [Lorenz 1991, Senin 2002]; 62900 Da (x * 62900, calculated from the amino acid sequence) [Lorenz 1991]; 65000 Da (x * 65000, dephosphorylated RK, SDS-PAGE) [Palczewski 1992]; 66000 Da (x * 66000, autophosphorylated RK, SDS-PAGE) [Palczewski 1992, Chen 1995]; 50000 Da (1 * 50000, SDS-PAGE) [Shichi 1978]; 53000 Da (gel filtration) [Shichi 1978]; 67000 Da (gel filtration) [Palczewski 1988a]; 70000 Da (1 * 70000, SDS-PAGE) [Palczewski 1988a]; 65000 Da (1 * 65000, SDS-PAGE) [Sitaramayya 1986]; 68000 Da (sucrose density gradient centrifugation) [Lee 1982]; 62000 Da (1 * 62000, SDS-PAGE) [Kelleher 1990]; 62000 Da (1 * 62000, unphosphorylated kinase, SDS-PAGE) [Kelleher 1990]; 64000 Da (1 * 64000, autophosphorylated kinase, SDS-PAGE) [Kelleher 1990]; 65000 Da (x * 65000, SDS-PAGE) [Dean 1996]; amino acid sequence [Zhao 1999]; 62000 Da (x * 62000, SDS-PAGE) [Cha 1997]; 64000 Da (x * 64000, SDS-PAGE) [Chen 1995]; 66000 Da (x * 66000) [Satpaev 1998]
pH optimum in Bos taurus: 7.5 (assay at) [Lorenz 1991, Palczewski 1988a, Palczewski 1991, Sitaramayya 1986, Palczewski 1988b, Palczewski 1990, Cai 1999, Cha 1997, Palczewski 1995, Komolov 2005, Senin 2004, Singh 2008, Grigoriev 2012]; 7.4 (assay at) [Weller 1975, Shichi 1978, Shichi 1983, Kelleher 1990, Onorato 1991, Bruel 2000, Higgins 2006]; 6 (2 optima: pH 6 and pH 7.5) [Shichi 1983]; 7.5 (2 optima, pH 6 and pH 7.5) [Shichi 1983]; 7.2 (assay at) [Adamus 1993]; activity/pH-profile with synthetic peptide 327-347 as substrate [Palczewski 1988b]; 7 [Palczewski 1988b]; 7 (assay at) [Lee 1982]; 6-8 [Sokal 2001]; 7.5 (assay at, photolyzed rhodopsin substrate) [Sokal 2001]; 8.5 (assay at, synthetic peptide substrates) [Sokal 2001]; 6 (His-tagged recombinant RK expressed in COS-1 cells) [Bruel 2000]; 6.67 (RK from rod outer segments) [Bruel 2000]; 6.5 (recombinant RK expressed in Sf21 cells) [Cha 1997]; 7 (native RK) [Cha 1997]
pH range in Bos taurus: 6.3-8.7 (pH 6.3: about 75% of maximal activity, pH 8.7: about half-maximal activity) [Palczewski 1988b]; 6.67 (RK from rod outer segments: 60% of activity is lost with one pH unit change, recombinant RK expressed in COS-1 cells shows broader activity profile) [Bruel 2000]
Temperature optimum in Bos taurus: 25 °C (assay at) [Lorenz 1991, Palczewski 1988a, Palczewski 1988b, Komolov 2005, Senin 2004, Higgins 2006]; 30 °C (assay at) [Palczewski 1992, Palczewski 1991, Adamus 1993, Lee 1982, Palczewski 1990, Onorato 1991, Sokal 2001, Bruel 2000, Cha 1997, Palczewski 1995, Singh 2008]; 30 °C (peptide assay) [Palczewski 1992]; 37 °C (assay at) [Weller 1975, Shichi 1978, Shichi 1983, Grigoriev 2012]; 23 °C (assay at) [Sitaramayya 1986]; 32 °C (assay at) [Dean 1996]; 36 °C (about, native RK and recombinant RK expressed in Sf21 cells) [Cha 1997]
Stability in Bos taurus: monovalent cations, e.g. K+ or NH4+, and 15% glycerol stabilize to some extent [Shichi 1978, Shichi 1983]; dilution inactivates [Palczewski 1988a]; freezing at liquid N2 temperatures or -20°C, in water or inositol leads to 80% loss of activity, in sucrose to 20% loss of activity [Palczewski 1988a]; instability of enzyme, protease inhibitors stabilize during purification [Sitaramayya 1986]; stable in 6 mM dodecyl maltoside for at least 15 min [Palczewski 1988b]; glycerol does not protect against inactivation during purification [Bruel 2000]
Storage in Bos taurus: 3°C, 0.1 M KCl, 1 week, 50% loss of activity [Shichi 1978, Shichi 1983]; -20°C, 20% adonitol, several months, stable [Palczewski 1988a]; -20°C, kinase solution, solid sucrose, initially loses 30% of activity, stable to further storage [Palczewski 1988a]; 4°C, crude extract, t1/2: 30 days, highly purified enzyme, t1/2: 3-5 h [Palczewski 1988a]; 4°C, highly unstable, partially purified preparation, within 4-5 days, 90% loss of activity, mixture of protease inhibitors stabilizes for several weeks [Sitaramayya 1986]; -70°C, several months, stable [Chen 2000]; 0°C, 20 mM 1,3-bis[tris(hydroxymethyl)-methylamino]propane, 2 mM MgCl2, 0.1 mM EDTA, 1 mM dithiothreitol, pH 7.4, 280 mM NaCl, 0.004% Tween 80, 1 mM benzamidine, 0.1 mM phenylmethanesulfonylfluoride, 5 days, 10% loss of activity [Dean 1996]; on ice, RK mutants, 2 days, stable [Palczewski 1995]
Organic solvents in Bos taurus: urea (5 M, almost complete denaturation of enzyme) [Shichi 1978, Shichi 1983]; Ethanol (marked sensitivity to organic solvents, e.g. 5% ethanol reduces the activity by 45% within 2-3 min) [Palczewski 1988a]
Crystal structure in Bos taurus: purified recombinant enzyme, X-ray diffraction structure determination and analysis, molecular replacement [Singh 2008]; the structure of GRK1-L166K is determined in complex with Mg2+-ATP to 2.5 A resolution. GRK1-L166K crystallizes in a novel space group as a monomer and exhibits little overall conformational difference from wild-type GRK1 [Tesmer 2012]
Cloning in Bos taurus: cDNA encoding enzyme is cloned and expressed in COS-7 cells, sequence of the 561 amino acids protein [Lorenz 1991]; RK is cloned and expressed in SF9 cells [Chen 2000, Sokal 2001, Chen 1995]; cDNA encoding RK is characterized and sequenced, 561 amino acids protein [Senin 2002]; RK gene expression in baculovirus-infected Sf21 cells [Cai 1999, Cha 1997]; RK gene is cloned and expressed in Pichia pastoris GS115, COS-1 cells and HEK-293 stable cell line, best in COS-1 cells with correct posttranslational modifications [Bruel 2000]; expression of RK and mutants in COS-7 cells [Palczewski 1995]; expression of GST-tagged enzyme peptide fragments, expression of residues 1562 of rhodopsin kinase in Spodoptera frugiperda Sf9 cells, expression of the truncation mutant comprising residues 32562 in Escherichia coli as C-terminally His6-tagged protein [Higgins 2006]; expression of functional residues 1-25 of the enzyme as His-tagged peptide RK25 in Escherichia coli strain BL21(DE3) [Ames 2006]; expression of His6-tagged wild-type and mutant enzymes in High Five insect cells using the baculovirus transfection system [Singh 2008]; expressed in Escherichia coli as a His-tagged fusion protein [Tesmer 2012, Orban 2012]; expressed as a GST-fusion protein [Grigoriev 2012]; a peptide containing the first 25 amino acids of GRK1 (MDFGSLETVVANSAFIAARGSFDAS) plus GST-tag is expressed in Escherichia coli BL21 cells [Abbas 2019]
Purification in Bos taurus: 1000fold [Lorenz 1991]; partial [Weller 1975, Benovic 1986, Sitaramayya 1986, Lee 1982]; 87-110fold [Shichi 1978]; 1055fold, to near homogeneity [Palczewski 1988a]; native and recombinant RK, expressed in SF9 cells, recovering affinity chromatography [Chen 2000, Chen 1995]; recombinant RK purified from baculovirus-infected Sf21 cells [Cai 1999]; recombinant RK with N-terminal hexahistidine tag, expressed in Pichia pastoris GS115, COS-1 cells: 210-222fold, and HEK-293 cell line [Bruel 2000]; native and recombinant RK purified from baculovirus-infected Sf21 cells: 63fold [Cha 1997]; native RK, recombinant RK and mutants expressed in COS-7 cells [Palczewski 1995]; recombinant RK expressed in SF9 cells [Satpaev 1998]; partially by isolation of the rod outer segment membrane, partial solubilization by Triton X-100 in presence of Ca2+ [Senin 2004]; recombinant GST-tagged enzyme peptide fragments by glutathione affinity chromatography and gel filtration, recombinant His6-tagged truncation mutant 32562 from Escherichia coli by nickel affinity chromatography and gel filtration, recombinant enzyme N-terminal fragment from Spodoptera frugiperda Sf9 cells by recoverin affinity chromatography and gel filtration to homogeneity [Higgins 2006]; recombinant His-tagged enzyme fragment RK25 from Escherichia coli strain BL21(DE3) by nickel affinity chromatography [Ames 2006]; recombinant His-tagged wild-type and mutant enzymes from High Five insect cells by nickel affinity chromatography and ion exchange chromatography [Singh 2008]; using Ni-NTA chromatography [Tesmer 2012, Orban 2012]; glutathione-Sepharose column chromatography [Abbas 2019]
Names used in Bos taurus: rhodopsin kinase [Lorenz 1991, Palczewski 1992, Tesmer 2012, Grigoriev 2012]; GRK1 [Singh 2008, Tesmer 2012, Orban 2012, Grigoriev 2012, Jones Brunette 2016, Abbas 2019]; GRK1 is the founding member of the G protein-coupled receptor kinase, GRK kinase, family [Singh 2008]; G protein-coupled receptor kinase 1 [Tesmer 2012, Abbas 2019]; G-protein coupled receptor kinase 1 [Jones Brunette 2016]; GPCR kinase 1 [Jones Brunette 2016]

References:
[Lorenz 1991] Lorenz, W.; Inglese, J.; Palczewski, K.; Onorato, J.J.; Caron, M.G.; Lefkowitz, R.J. The receptor kinase family: primary structure of rhodopsin kinase reveals similarities to the beta-adrenergic receptor kinase (1991), Proc. Natl. Acad. Sci. USA, 88, 8715-8719.
[Palczewski 1992] Palczewski, K.; Buczylko, J.; Van Hooser, P.; Carr, S.A.; Huddleston, M.J.; Crabb, J.W. Identification of the autophosphorylation sites in rhodopsin kinase (1992), J. Biol. Chem., 267, 18991-18998.
[Weller 1975] Weller, M.; Virmaux, N.; Mandel, P. Light-stimulated phosphorylation of rhodopsin in the retina: the presence of a protein kinase that is specific for photobleached rhodopsin (1975), Proc. Natl. Acad. Sci. USA, 72, 381-385.
[Shichi 1978] Shichi, H.; Somers, R.L. Light-dependent phosphorylation of rhodopsin. Purification and properties of rhodopsin kinase (1978), J. Biol. Chem., 253, 7040-7046.
[Shichi 1983] Shichi, H.; Somers, R.L.; Yamamoto, K. Rhodopsin kinase (1983), Methods Enzymol., 99, 362-366.
[Benovic 1986] Benovic, J.L.; Mayor, F.; Somers, R.L.; Caron, M.G.; Lefkowitz, R.J. Light-dependent phosphorylation of rhodopsin by beta-adrenergic receptor kinase (1986), Nature, 321, 869-872.
[Palczewski 1988a] Palczewski, K.; McDowell, J.H.; Hargrave, P.A. Purification and characterization of rhodopsin kinase (1988), J. Biol. Chem., 263, 14067-14073.
[Palczewski 1991] Palczewski, K.; Buzylko, J.; Kaplan, M.W.; Polans, A.S.; Crabb, J.W. Mechanism of rhodopsin kinase activation (1991), J. Biol. Chem., 266, 12949-12955.
[Adamus 1993] Adamus, G.; Arendt, A.; Hargrave, P.A.; Heyduk, T.; Palczewski, K. The kinetics of multiphosphorylation of rhodopsin (1993), Arch. Biochem. Biophys., 304, 443-447.
[Sitaramayya 1986] Sitaramayya, A. Rhodopsin kinase prepared from bovine rod disk membranes quenches light activation of cGMP phosphodiesterase in a reconstituted system (1986), Biochemistry, 25, 5460-5468.
[Palczewski 1988b] Palczewski, K.; McDowell, J.H.; Hargrave, P.A. Rhodopsin kinase: substrate specificity and factors that influence activity (1988), Biochemistry, 27, 2306-2313.
[Lee 1982] Lee, R.H.; Brown, B.M.; Lolley, R.N. Autophosphorylation of rhodopsin kinase from retinal rod outer segments (1982), Biochemistry, 21, 3303-3307.
[Palczewski 1990] Palczewski, K.; Kahn, N.; Hargrave, P.A. Nucleoside inhibitors of rhodopsin kinase (1990), Biochemistry, 29, 6276-6282.
[Kelleher 1990] Kelleher, D.J.; Johnson, G.L. Characterization of rhodopsin kinase purified from bovine rod outer segments (1990), J. Biol. Chem., 265, 2632-2639.
[Onorato 1991] Onorato, J.J.; Palczewski, K.; Regan, J.W.; Caron, M.G.; Lefkowitz, R.J.; Benovic, J.L. Role of acidic amino acids in peptide substrates of the beta-adrenergic receptor kinase and rhodopsin kinase (1991), Biochemistry, 30, 5118-5125.
[Chen 2000] Chen, C.K.; Hurley, J.B. Purification of rhodopsin kinase by recoverin affinity chromatography (2000), Methods Enzymol., 315, 404-410.
[Dean 1996] Dean, K.R.; Akhtar, M. Novel mechanism for the activation of rhodopsin kinase: Implications for other G protein-coupled receptor kinases (GRK's) (1996), Biochemistry, 35, 6164-6172.
[Senin 2002] Senin, I.I.; Koch, K.W.; Akhtar, M.; Philippov, P.P. Ca2+-dependent control of rhodopsin phosphorylation: Recoverin and rhodopsin kinase (2002), Adv. Exp. Med. Biol., 514, 69-99.
[Sokal 2001] Sokal, I.; Pulvermüller, A.; Buczylko, J.; Hofmann, K.P.; Palczewski, K. Rhodopsin and its kinase (2001), Methods Enzymol., 343, 578-600.
[Cai 1999] Cai, K.; Klein-Seetharaman, J.; Hwa, J.; Hubbell, W.L.; Khorana, H.G. Structure and function in rhodopsin: Effects of disulfide cross-links in the cytoplasmic face of rhodopsin on transducin activation and phosphorylation by rhodopsin kinase (1999), Biochemistry, 38, 12893-12898.
[Zhao 1999] Zhao, X.; Yokoyama, K.; Whitten, M.E.; Huang, J.; Gelb, M.H.; Palczewski, K. A novel form of rhodopsin kinase from chicken retina and pineal gland (1999), FEBS Lett., 454, 115-121.
[Bruel 2000] Bruel, C.; Cha, K.; Reeves, P.J.; Getmanova, E.; Khorana, H.G. Rhodopsin kinase: Expression in mammalian cells and a two-step purification (2000), Proc. Natl. Acad. Sci. USA, 97, 3004-3009.
[Cha 1997] Cha, K.; Bruel, C.; Inglese, J.; Khorana, H.G. Rhodopsin kinase: Expression in baculovirus-infected insect cells, and characterization of post-translational modifications (1997), Proc. Natl. Acad. Sci. USA, 94, 10577-10582.
[Chen 1995] Chen, C.K.; Inglese, J.; Lefkowitz, R.J.; Hurley, J.B. Ca2+-dependent interaction of recoverin with rhodopsin kinase (1995), J. Biol. Chem., 270, 18060-18066.
[Palczewski 1995] Palczewski, K.; Ohguro, H.; Premont, R.T.; Inglese, J. Rhodopsin kinase autophosphorylation. Characterization of site-specific mutations (1995), J. Biol. Chem., 270, 15294-15298.
[Satpaev 1998] Satpaev, D.K.; Chen, C.K.; Scotti, A.; Simon, M.I.; Hurley, J.B.; Slepak, V.Z. Autophosphorylation and ADP regulate the Ca2+-dependent interaction of recoverin with rhodopsin kinase (1998), Biochemistry, 37, 10256-10262.
[Shi 1998] Shi, W.; Sports, C.D.; Raman, D.; Shirakawa, S.; Osawa, S.; Weiss, E.R. Rhodopsin arginine-135 mutants are phosphorylated by rhodopsin kinase and bind arrestin in the absence of 11-cis-retinal (1998), Biochemistry, 37, 4869-4874.
[Maeda 2003] Maeda, T.; Imanishi, Y.; Palczewski, K. Rhodopsin phosphorylation: 30 years later (2003), Prog. Retin. Eye Res., 22, 417-434.
[Komolov 2005] Komolov, K.E.; Zinchenko, D.V.; Churumova, V.A.; Vaganova, S.A.; Weiergraeber, O.H.; Senin, I.I.; Philippov, P.P.; Koch, K.W. One of the Ca2+ binding sites of recoverin exclusively controls interaction with rhodopsin kinase (2005), Biol. Chem., 386, 285-289.
[Senin 2004] Senin, I.I.; Hoeppner-Heitmann, D.; Polkovnikova, O.O.; Churumova, V.A.; Tikhomirova, N.K.; Philippov, P.P.; Koch, K.W. Recoverin and rhodopsin kinase activity in detergent-resistant membrane rafts from rod outer segments (2004), J. Biol. Chem., 279, 48647-48653.
[Higgins 2006] Higgins, M.K.; Oprian, D.D.; Schertler, G.F. Recoverin binds exclusively to an amphipathic peptide at the N terminus of rhodopsin kinase, inhibiting rhodopsin phosphorylation without affecting catalytic activity of the kinase (2006), J. Biol. Chem., 281, 19426-19432.
[Ames 2006] Ames, J.B.; Levay, K.; Wingard, J.N.; Lusin, J.D.; Slepak, V.Z. Structural basis for calcium-induced inhibition of rhodopsin kinase by recoverin (2006), J. Biol. Chem., 281, 37237-37245.
[Singh 2008] Singh, P.; Wang, B.; Maeda, T.; Palczewski, K.; Tesmer, J.J. Structures of rhodopsin kinase in different ligand states reveal key elements involved in G protein-coupled receptor kinase activation (2008), J. Biol. Chem., 283, 14053-14062.
[Tesmer 2012] Tesmer, J.J.; Nance, M.R.; Singh, P.; Lee, H. Structure of a monomeric variant of rhodopsin kinase at 2.5 A resolution (2012), Acta Crystallogr. Sect. F, 68, 622-625.
[Orban 2012] Orban, T.; Huang, C.C.; Homan, K.T.; Jastrzebska, B.; Tesmer, J.J.; Palczewski, K. Substrate-induced changes in the dynamics of rhodopsin kinase (G protein-coupled receptor kinase 1) (2012), Biochemistry, 51, 3404-3411.
[Grigoriev 2012] Grigoriev, I.; Senin, I.; Tikhomirova, N.; Komolov, K.; Permyakov, S.; Zerni, E.; Koch, K.; Philippov, P. Synergetic effect of recoverin and calmodulin on regulation of rhodopsin kinase (2012), Front. Mol. Neurosci., 5, 28.
[Jones Brunette 2016] Jones Brunette, A.M.; Sinha, A.; David, L.; Farrens, D.L. Evidence that the rhodopsin kinase (GRK1) N-terminus and the transducin Galpha C-terminus interact with the same hydrophobic patch on rhodopsin TM5 (2016), Biochemistry, 55, 3123-3135.
[Araujo 2014] Araujo, N.A.; Sanz-Rodriguez, C.E.; Bubis, J. Binding of rhodopsin and rhodopsin analogues to transducin, rhodopsin kinase and arrestin-1 (2014), World J. Biol. Chem., 5, 254-268.
[Abbas 2019] Abbas, S.; Marino, V.; Dell Orco, D.; Koch, K.W. Molecular recognition of rhodopsin kinase GRK1 and recoverin is tuned by switching intra- and intermolecular electrostatic interactions (2019), Biochemistry, 58, 4374-4385 .